Molecularly Targeted Therapies for p53-mutant Cancers
Molecularly Targeted Therapies for p53-mutant Cancers. Dekuang Zhao, et al. Cell Mol Life Sci. ;74(22):4171-4187. PMC5664959, F2

Mutant p53 gains new functions to promote tumorigenesis by activation of the metabolic melanovate pathway or upregulation of epigenetic enzymes. Drugs that target the melanovate pathway (simvastatin, GGTI-2133) or epigenetic enzymes (MLL1, MOZ inhibitors) show promise for the treatment of p53 mutant cancers. Cytoplasmic mutant p53 also promote tumor growth through activation of mTOR signaling, providing an opportunity to using mTOR inhibitors to treat cancers with cytoplasmic mutant p53. In addition, mutant p53 often gains novel function(s) to promote tumor invasion and metastasis through activation of cell invasion pathways (PDGFRβ signaling, RhoA/ROCK, EGFR/integrin recycling, Myo10, Pla2g16). Small molecular inhibitors (ROCK inhibitor, EGFR inhibitor, Myo10 inhibitor and Pla2g16 inhibitor) have been used to target each pathway to inhibit the metastatic ability of p53 mutant cancers.

Automatic matches of the figure's words to Homo sapiens gene names (unchecked): MTOR, MYO10, EGFR, RHOA
